Pathway: L-isoleucine biosynthesis
Organism: Solidesulfovibrio magneticus (strain ATCC 700980 / DSM 13731 / RS-1) (Desulfovibrio magneticus)

Class: Amino-acid biosynthesis

Sub-pathway: L-isoleucine from 2-oxobutanoate
Step 2 of 4: Ketol-acid reductoisomerase (NADP(+)), gene ilvC (DMR_21850), UniProt C4XSF4, EC 1.1.1.86
  (2R)-2,3-dihydroxy-3-methylbutanoate + NADP(+) = (2S)-2-acetolactate + NADPH + H(+) [RHEA:22068]
  (2R,3R)-2,3-dihydroxy-3-methylpentanoate + NADP(+) = (S)-2-ethyl-2-hydroxy-3-oxobutanoate + NADPH + H(+) [RHEA:13493]
  Cofactors: Mg(2+)
  Evidence for the pathway: by sequence model
Step 3 of 4: Dihydroxy-acid dehydratase, gene ilvD (DMR_00250), UniProt C4XT34, EC 4.2.1.9
  (2R)-2,3-dihydroxy-3-methylbutanoate => 3-methyl-2-oxobutanoate + H2O [RHEA:24809]
  (2R,3R)-2,3-dihydroxy-3-methylpentanoate => (S)-3-methyl-2-oxopentanoate + H2O [RHEA:27694]
  Cofactors: [2Fe-2S] cluster, Mg(2+)
  Evidence for the pathway: by sequence model
